GERMAN_MIR400
Arabidopsis thaliana, PlantGSEA

Putative targets of mir400 by  German et al. Global identification of microRNA–target RNA pairs by parallel analysis of RNA ends. Nature Biotechnology 26:941-946.

Collection: other

Genes (13):
- AT1G63330 (Pentatricopeptide repeat (PPR) superfamily protein)
- AT1G09900 (Pentatricopeptide repeat (PPR-like) superfamily protein)
- AT1G63130 (Tetratricopeptide repeat (TPR)-like superfamily protein)
- AT1G62910 (Pentatricopeptide repeat (PPR) superfamily protein)
- NG1 (Pentatricopeptide repeat (PPR-like) superfamily protein)
- AT4G19440 (Tetratricopeptide repeat (TPR)-like superfamily protein)
- RPF2 (rna processing factor 2)
- AT1G63400 (Pentatricopeptide repeat (PPR) superfamily protein)
- AT1G06580 (Pentatricopeptide repeat (PPR) superfamily protein)
- AT1G63080 (Pentatricopeptide repeat (PPR) superfamily protein)
- AT1G62590 (pentatricopeptide (PPR) repeat-containing protein)
- RPF3 (Tetratricopeptide repeat (TPR)-like superfamily protein)
- AT1G63150 (Tetratricopeptide repeat (TPR)-like superfamily protein)
